Target: GPR182
Organism: Homo sapiens
Identifier: O15218
Protein name: Atypical chemokine receptor 5

Regulation collected from pathway and interaction resources:
ADM (Pro-adrenomedullin) activates GPR182 [CellTalkDB, Fantom5, HPMR, Ramilowski2015, Wang, iTALK; PMID 7592696]
Signalling regulators without a cited paper, each activates GPR182: GRK2 [Cui2007, Wang]
AR (Androgen receptor) regulates transcription of GPR182 [HTRIdb; PMID 20610535]

Intercellular roles and location: cell surface, extracellular, plasma membrane, plasma membrane transmembrane, receptor, transmembrane